MNXR156384: Cis 4 hydroxy L proline transport extracellular

Reaction: Cis 4 Hydroxy D proline (MNXM1091957) [side 1] = Cis 4 Hydroxy D proline (MNXM1091957) [side 2]
Mass and charge balanced. Transport between compartments.

The same reaction in each source database:
- BiGG 4HPRODCtex (Cis 4 hydroxy L proline transport extracellular): Cis 4 Hydroxy D proline [periplasm] = Cis 4 Hydroxy D proline [extracellular]
- BiGG EX_4hpro_DC_e (Cis 4 Hydroxy D proline exchange): Cis 4 Hydroxy D proline [model boundary] = Cis 4 Hydroxy D proline [extracellular]
